Organism: Homo sapiens

Receptors in cell-cell communication lists:
- NGFR (Tumor necrosis factor receptor superfamily member 16): listed by Baccin 2019 (via LIANA), CellCall (via LIANA), CellChatDB v2, CellPhoneDB (via LIANA), CellPhoneDB v5, CellTalkDB, Cellinker (via LIANA), ConnectomeDB2025, EMBRACE (via LIANA), Guide to Pharmacology (via LIANA), Kirouac 2010 (via LIANA), LIANA consensus, LRdb, NicheNet v1, NicheNet v2, OmniPath ligrecextra, Pavlicev 2017, Qiao 2014, Ramilowski 2015, connectomeDB2020, iTALK; NT signalling; secreted signaling; Signaling by Neurotrophin; ligand-receptor; secreted ligand; literature supported; stimulation; PMID 7541633, 9775403
- NTRK2 (BDNF/NT-3 growth factors receptor): listed by Baccin 2019 (via LIANA), CellCall (via LIANA), CellChatDB (via LIANA), CellChatDB v2, CellPhoneDB (via LIANA), CellPhoneDB v5, CellTalkDB, Cellinker (via LIANA), ConnectomeDB2025, EMBRACE (via LIANA), LIANA consensus, LRdb, NicheNet v1, NicheNet v2, OmniPath ligrecextra, Pavlicev 2017, Qiao 2014, Ramilowski 2015, connectomeDB2020, iTALK; NT signalling; secreted signaling; Signaling by Neurotrophin; ligand-receptor; secreted ligand; literature supported; stimulation; PMID 27908981, 7679912, 11855816, 25241761, 29997244, 9775403, 11738045
- NTRK1 (High affinity nerve growth factor receptor): listed by Baccin 2019 (via LIANA), CellCall (via LIANA), CellTalkDB, Cellinker (via LIANA), EMBRACE (via LIANA), Kirouac 2010 (via LIANA), LIANA consensus, LRdb, NicheNet v1, NicheNet v2, OmniPath ligrecextra, Pavlicev 2017, Ramilowski 2015, connectomeDB2020, iTALK; secreted ligand; literature supported; stimulation; PMID 11114882
- NTRK3 (NT-3 growth factor receptor): listed by EMBRACE (via LIANA), NicheNet v1, NicheNet v2, OmniPath ligrecextra, Pavlicev 2017, Ramilowski 2015, iTALK; putative
- BEX3 (Protein BEX3): listed by CellTalkDB, LIANA consensus, OmniPath ligrecextra, connectomeDB2020; secreted ligand; stimulation; PMID 7679912
- NGFRAP1: listed by LRdb, Ramilowski 2015, iTALK; literature supported; PMID 7679912

Ligand: NTF4
Protein name: Neurotrophin-4